Organism: Staphylococcus aureus (strain MRSA252)

Sub-pathway: L-glutamate from L-proline
Step 2 of 2: 1-pyrroline-5-carboxylate dehydrogenase, gene rocA (SAR2634), UniProt Q6GDP4, EC 1.2.1.88
  L-glutamate 5-semialdehyde + NAD(+) + H2O = L-glutamate + NADH + 2 H(+) [RHEA:30235]
  Function: Oxidizes L-glutamate 5-semialdehyde (the open-chain tautomer of 1-pyrroline-5-carboxylate/P5C) to L-glutamate in the second step of proline degradation.
  Evidence for the pathway: by sequence model

Pathway: L-proline degradation into L-glutamate (amino-acid degradation) in Staphylococcus aureus (strain MRSA252).
